Level of organisation: Molecular
Cell type: eukaryotic cell
Component: process androgen receptor activity (GO:0004882), object androgen receptor (PR:000004191), action decreased
Downstream events: Alteration, Wnt pathway; Altered, Transcription of genes by the androgen receptor; Decrease, androgen receptor activation; Nipple retention (NR), increased; Impaired, blood testis barrier; Androgen receptor nuclear transcriptional activity in genital-tubercle tissues, reduced
Taxa (evidence): mammals (high)
Life stages: During development and at adulthood (high)
Sex: Mixed (high)

Name: Antagonism, Androgen receptor
Key event 26, AOP-Wiki

Part of:
- Androgen receptor antagonism leading to adverse effects in the male foetus (mammals) (AOP 19, as molecular initiating event)
- Androgen receptor (AR) antagonism leading to short anogenital distance (AGD) in male (mammalian) offspring (AOP 306, as molecular initiating event)
- Androgen receptor (AR) antagonism leading to nipple retention (NR) in male (mammalian) offspring (AOP 344, as molecular initiating event)
- Androgen receptor (AR) antagonism leading to decreased fertility in females (AOP 345, as molecular initiating event)
- Androgen receptor antagonism leading to testicular cancer (AOP 372, as molecular initiating event)
- Adverse Outcome Pathways diagram related to PBDEs associated male reproductive toxicity (AOP 476, as molecular initiating event)
- Androgen receptor (AR) antagonism leading to hypospadias in male (mammalian) offspring (AOP 477, as molecular initiating event)
- Emerging OPFRS reproductive outcome pathway (AOP 595, as molecular initiating event)
- Androgen receptor antagonism leads to delayed preputial separation via reduced fibroblast growth factor in genital-tubercle tissues (AOP 619, as molecular initiating event)

How it works:
The androgen receptor (AR) and its function
The AR is a ligand-activated transcription factor belonging to the steroid hormone nuclear receptor family (Davey & Grossmann, 2016). The AR has three domains: the N-terminal domain, the DNA-binding domain, and the ligand-binding domain, with the latter being most evolutionary conserved. Testosterone (T) and the more biologically active dihydrotestosterone (DHT) are endogenous ligands for the AR (MacLean et al, 1993; MacLeod et al, 2010; Schwartz et al, 2019). In teleost fishes, 11-ketotestosterone is the second main ligand (Schuppe et al, 2020). Human AR mutations and mouse knock-out models have established a pivotal role for the AR in masculinization and spermatogenesis (Walters et al, 2010). Apart from the essential role for AR in male reproductive development and function (Walters et al, 2010), the AR is also expressed in many other tissues and organs such as bone, muscles, ovaries, and the immune system (Rana et al, 2014).
AR antagonism as Key Event
The main function of the AR is to activate gene transcription in cells. Canonical signaling occurs by ligands (androgens) binding to AR in the cytoplasm which results in translocation to the cell nucleus, receptor dimerization, and binding to specific regulatory DNA sequences (Heemers & Tindall, 2007). The gene targets regulated by AR activation depends on cell/tissue type and what stage of development activation occurs, and is, for instance, dependent on available co-factors. Apart from the canonical signaling pathway, AR can also initiate cytoplasmic signaling pathways with other functions than the nuclear pathway, for instance rapid change in cell function by ion transport changes (Heinlein & Chang, 2002) and association with Src kinase to activate MAPK/ERK signaling and activation of the PI3K/Akt pathway (Leung & Sadar, 2017).

How it is measured or detected:
AR antagonism can be measured in vitro by transient or stable transactivation assays to evaluate nuclear receptor activation. There is already a validated test guideline for AR (ant)agonism adopted by the OECD, Test No. 458: Stably Transfected Human Androgen Receptor Transcriptional Activation Assay for Detection of Androgenic Agonist and Antagonist Activity of Chemicals (OECD, 2016). This test guideline contains three different methods. More information on limitations, advantages, protocols, and availability, and description of cells are given in the test guideline.
Besides these validated methods, other transiently or stably transfected reporter cell lines are available as well as yeast based systems (Campana et al, 2015; Körner et al, 2004). AR nuclear translocation can be monitored by various assays (Campana et al 2015), for example by monitoring fluorescent rat AR movement in living cells (Tyagi et al 2020), with several human AR translocation assays being commercially available; e.g. Fluorescent AR Nuclear Translocation Assay (tGFP-hAR/HEK293) or Human Androgen NHR Cell Based Antagonist Translocation LeadHunter Assay.
Additional information on AR interaction can be obtained employing competitive AR binding assays (Freyberger et al 2010, Shaw et al 2018), which can also inform on relative potency of the compounds, though not on downstream effect of the AR binding.
The recently developed AR dimerization assay provides an assay with an improved ability to measure potential stressor-mediated disruption of dimerization/activation (Lee et al, 2021).

Taxonomic applicability:
Both the DNA-binding and ligand-binding domains of the AR are highly evolutionary conserved, whereas the transactivation domain show more divergence which may affect AR-mediated gene regulation across species (Davey & Grossmann, 2016). Despite certain inter-species differences, AR function mediated through gene expression is highly conserved, with mutations studies from both humans and rodents showing strong correlation for AR-dependent development and function (Walters et al, 2010).
This KE is applicable for both sexes, across developmental stages into adulthood, in numerous cells and tissues, and across mammalian taxa. It is, however, acknowledged that this KE most likely has a much broader domain of applicability extending to non-mammalian vertebrates. AOP developers are encouraged to add additional relevant knowledge to expand on the applicability to also include other vertebrates.

References:
Campana C, Pezzi V, Rainey WE (2015) Cell based assays for screening androgen receptor ligands. Semin Reprod Med 33: 225-234.
Davey RA, Grossmann M (2016) Androgen Receptor Structure, Function and Biology: From Bench to Bedside. Clin Biochem Rev 37: 3-15
Freyberger A, Weimer M, Tran HS, Ahr HJ. Assessment of a recombinant androgen receptor binding assay: initial steps towards validation. Reprod Toxicol. 2010 Aug;30(1):2-8. doi: 10.1016/j.reprotox.2009.10.001. Epub 2009 Oct 13. PMID: 19833195.
Heemers HV, Tindall DJ (2007) Androgen receptor (AR) coregulators: a diversity of functions converging on and regulating the AR transcriptional complex. Endocr Rev 28: 778-808
Heinlein CA, Chang C (2002) The roles of androgen receptors and androgen-binding proteins in nongenomic androgen actions. Mol Endocrinol 16: 2181-2187
Körner W, Vinggaard AM, Térouanne B, Ma R, Wieloch C, Schlumpf M, Sultan C, Soto AM (2004) Interlaboratory comparison of four in vitro assays for assessing androgenic and antiandrogenic activity of environmental chemicals. Environ Health Perspect 112: 695-702
Lee SH, Hong KY, Seo H, Lee HS, Park Y (2021) Mechanistic insight into human androgen receptor-mediated endocrine-disrupting potentials by a stable bioluminescence resonance energy transfer-based dimerization assay. Chem Biol Interact 349: 109655
Leung, J. K., & Sadar, M. D. (2017). Non-Genomic Actions of the Androgen Receptor in Prostate Cancer. Frontiers in Endocrinology, 8. https://doi.org/10.3389/fendo.2017.00002
MacLean HE, Chu S, Warne GL, Zajac JD (1993) Related individuals with different androgen receptor gene deletions. J Clin Invest 91: 1123-1128
MacLeod DJ, Sharpe RM, Welsh M, Fisken M, Scott HM, Hutchison GR, Drake AJ, van den Driesche S (2010) Androgen action in the masculinization programming window and development of male reproductive organs. Int J Androl 33: 279-287
OECD. (2016) Test No. 458: Stably Transfected Human Androgen Receptor Transcriptional Activation Assay for Detection of Androgenic Agonist and Antagonist Activity of Chemicals. OECD Guidelines for the Testing of Chemicals, Section 4, Paris.
OECD (2022). Test No. 251: Rapid Androgen Disruption Activity Reporter (RADAR) assay. Paris: OECD Publishing doi:10.1787/da264d82-en.
Rana K, davey RA, Zajac JD (2014) Human androgen deficiency: insights gained from androgen receptor knockout mouse models. Asian J Androl 16: 169-177
Satoh K, Ohyama K, Aoki N, Iida M, Nagai F (2004) Study on anti-androgenic effects of bisphenol a diglycidyl ether (BADGE), bisphenol F diglycidyl ether (BFDGE) and their derivatives using cells stably transfected with human androgen receptor, AR-EcoScreen. Food Chem Toxicol 42: 983-993
Schuppe, E. R., Miles, M. C., and Fuxjager, M. J. (2020). Evolution of the androgen receptor: Perspectives from human health to dancing birds. Mol. Cell. Endocrinol. 499, 110577. doi:10.1016/J.MCE.2019.110577
Schwartz CL, Christiansen S, Vinggaard AM, Axelstad M, Hass U, Svingen T (2019) Anogenital distance as a toxicological or clinical marker for fetal androgen action and risk for reproductive disorders. Arch Toxicol 93: 253-272
Shaw J, Leveridge M, Norling C, Karén J, Molina DM, O'Neill D, Dowling JE, Davey P, Cowan S, Dabrowski M, Main M, Gianni D. Determining direct binders of the Androgen Receptor using a high-throughput Cellular Thermal Shift Assay. Sci Rep. 2018 Jan 9;8(1):163. doi: 10.1038/s41598-017-18650-x. PMID: 29317749; PMCID: PMC5760633.
Tyagi RK, Lavrovsky Y, Ahn SC, Song CS, Chatterjee B, Roy AK (2000) Dynamics of intracellular movement and nucleocytoplasmic recycling of the ligand-activated androgen receptor in living cells. Mol Endocrinol 14: 1162-1174
Walters KA, Simanainen U, Handelsman DJ (2010) Molecular insights into androgen actions in male and female reproductive function from androgen receptor knockout models. Hum Reprod Update 16: 543-558